MNXR180291: RXN4FS-4

Reaction: CDP-N,N-dimethylethanolamine (MNXM10899) + 1,2-Diacyl-sn-glycerol (MNXM738572) = CMP (MNXM1103302) + H(+) (MNXM1) + phosphatidyl-N,N-dimethylethanolamine (MNXM739987)
Mass and charge balanced.
Compounds:
- CDP-N,N-dimethylethanolamine (MNXM10899; chebi:65117), C13H23N4O11P2, charge -1, SMILES C[NH+](C)CCOP(=O)([O-])OP(=O)([O-])OC[C@H]1O[C@@H](N2C=CC(N)=NC2=O)[C@H](O)[C@@H]1O
- 1,2-Diacyl-sn-glycerol (MNXM738572; seedM:cpd19004), C5H6O5*2, charge 0, SMILES [*]C(=O)OCC(CO)OC([*])=O
- CMP (MNXM1103302; chebi:60377), C9H12N3O8P, charge -2, SMILES NC1=NC(=O)N([C@@H]2O[C@H](COP(=O)([O-])[O-])[C@@H](O)[C@H]2O)C=C1
- H(+) (MNXM1; mnx:PROTON), H, charge 1, SMILES [H+]
- phosphatidyl-N,N-dimethylethanolamine (MNXM739987; chebi:17152), C9H16NO8P*2, charge 0, SMILES [*]C(=O)OCC(COP(=O)(O)OCCN(C)C)OC([*])=O
EC numbers: 2.7.8.-

The same reaction in each source database:
- ModelSEED rxn33282 (RXN4FS-4; rxn1482_c): 1,2-Diacyl-sn-glycerol + CDP-N-dimethylethanolamine = CMP + H+ + Phosphatidyl-N-dimethylethanolamine
